Mitotane
Rattus norvegicus, Comparative Toxicogenomics Database, MeSH D008939

Mitotane results in increased expression of mRNA:
- Aven, Bag1, Bak1, Bax, Bcl2, Bcl2a1, Bcl2l11, Bcl2l2, Bid, Birc3, Bnip3, Casp1, Casp12, Casp2, Casp3, Casp4, Casp7, Casp8ap2, Dapk1, Dffa, Dffb, Faslg, Gadd45a, Gpx2, Hsp90aa1, Hspd1, Mapk8ip1, Naip6, Nol3, Ripk2, Sod1, Tnfrsf1a, Tnfrsf1b, Tp53, Tp53bp2, Traf2, Traf4 (PMID 23485034)
- Cyp2b2, Ugt2b1 (PMID 10036216)

Mitotane analog results in increased expression of mRNA:
- Aven, Bax, Bid, Bnip3, Casp12, Casp4, Casp8ap2, Cflar, Cideb, Gadd45a, Gpx2, Gsta2, Hsp90aa1, Hspa4, Mapk8ip1, Sod1, Sod2, Tnfrsf1b, Tp53, Xiap (PMID 23485034)

Mitotane results in increased activity of protein:
- Bdkrb1 (PMID 11159707)
- Esr1 (PMID 28531659)

Mitotane analog results in decreased expression of mRNA:
- Cideb, Naip6 (PMID 23485034)

Mitotane binds to protein:
- Ar (PMID 14565775)

Mitotane analog affects the expression of protein:
- Tp53 (PMID 23485034)

Mitotane results in increased expression of protein:
- Tp53 (PMID 23485034)

Interactions in context:
- Mitotane inhibits the reaction [Estradiol binds to ESR1 protein] (PMID 10580743)
- Mitotane inhibits the reaction [Estradiol results in increased activity of ESR1 protein] (PMID 28531659)

Effects on cell and tissue processes:
- Mitotane analog results in increased cell death, in PC12 Cells (PMID 23485034)
- Mitotane results in increased cell death, in PC12 Cells (PMID 23485034)
- Mitotane analog results in increased lipid catabolic process, in PC12 Cells (PMID 23485034)
- Mitotane results in increased lipid catabolic process, in PC12 Cells (PMID 23485034)
- Mitotane analog results in decreased superoxide dismutase activity, in PC12 Cells (PMID 23485034)
- Mitotane results in decreased superoxide dismutase activity, in PC12 Cells (PMID 23485034)
